(E)-3-((((6-(2-carboxyethenyl)-5-((8-(4-methoxyphenyl)octyl)oxy)-2-pyridinyl)methyl)thio)methyl)benzoic acid
Homo sapiens, Comparative Toxicogenomics Database, MeSH C083427

Effects on cell and tissue processes:
- (E)-3-((((6-(2-carboxyethenyl)-5-((8-(4-methoxyphenyl)octyl)oxy)-2-pyridinyl)methyl)thio)methyl)benzoic acid inhibits the reaction [12-Hydroxy-5,8,10,14-eicosatetraenoic Acid results in increased positive regulation of cytosolic calcium ion concentration], in Neutrophils (PMID 10477044)
- (E)-3-((((6-(2-carboxyethenyl)-5-((8-(4-methoxyphenyl)octyl)oxy)-2-pyridinyl)methyl)thio)methyl)benzoic acid inhibits the reaction [Leukotriene B4 results in increased positive regulation of cytosolic calcium ion concentration], in Neutrophils (PMID 10477044)
- (E)-3-((((6-(2-carboxyethenyl)-5-((8-(4-methoxyphenyl)octyl)oxy)-2-pyridinyl)methyl)thio)methyl)benzoic acid inhibits the reaction [Leukotriene B4 results in increased positive regulation of cytosolic calcium ion concentration], in Keratinocytes (PMID 10477044)
